trehalose 6-phosphate synthase complex regulatory subunit
KEGG ortholog K22337
Symbol: TSL1, TPS3

Pathways:
* Starch and sucrose metabolism (map00500)
* Metabolic pathways (map01100)
* Biosynthesis of secondary metabolites (map01110)

Genes in model organisms:
* Saccharomyces cerevisiae (budding yeast): TSL1, TPS3
* Schizosaccharomyces pombe (fission yeast): SPOM_SPAC22F8.05, tps3

Cross-references:
* COG: COG0380 COG1877

References:
* Vuorio OE et al. Cloning of two related genes encoding the 56-kDa and 123-kDa subunits of trehalose synthase from the yeast Saccharomyces cerevisiae. Eur J Biochem 216:849-61 (1993) PMID:8404905
* Reinders A et al. Structural analysis of the subunits of the trehalose-6-phosphate synthase/phosphatase complex in Saccharomyces cerevisiae and their function during heat shock. Mol Microbiol 24:687-95 (1997) PMID:9194697
